DNA-directed RNA polymerase (gene DKFZp686D10173, UniProt Q7Z3R8, HMDBP09348)

Organism: Homo sapiens
Type: enzyme
Location: Cytoplasmic
General function: Involved in DNA-directed RNA polymerase activity
Specific function: Nucleoside triphosphate + RNA(n) = diphosphate + RNA(n+1)
Domains: RNA_pol_Rpb2_1 (PF04563), RNA_pol_Rpb2_2 (PF04561), RNA_pol_Rpb2_3 (PF04565), RNA_pol_Rpb2_4 (PF04566), RNA_pol_Rpb2_5 (PF04567), RNA_pol_Rpb2_6 (PF00562), RNA_pol_Rpb2_7 (PF04560)

Associated metabolites
Cytidine triphosphate; Pyrophosphate; Uridine triphosphate; Adenosine triphosphate; Guanosine triphosphate; Phosphate

Gene Ontology
Function: ribonucleoside binding; dna-directed rna polymerase activity; rna polymerase activity; nucleotidyltransferase activity; dna binding; nucleic acid binding; transferase activity, transferring phosphorus-containing groups; binding; catalytic activity; transferase activity; nucleoside binding
Process: cellular macromolecule biosynthetic process; transcription; macromolecule biosynthetic process; metabolic process; biosynthetic process